WNT4 overexpression and secretion in thymic epithelial tumors drive an autocrine loop in tumor cells in vitro
WNT4 overexpression and secretion in thymic epithelial tumors drive an autocrine loop in tumor cells in vitro. Xiaonan Zhang, et al. Front Oncol. 2022;12:920871. PMC9372913, F8

Overview of non-canonical WNT4/NF-κB/AKT signaling cascades in thymoma subtype B3 and thymic carcinoma. The canonical ß-catenin depending WNT pathway inhibitors SFRP2/5, TLE2/4, and TCF 3/4 are mentioned in (A). WNT4/FZD6 leads to PCP non-canonical pathway activation through RAC1/JNK (B). IKK complex (IKKα/β) and AKT phosphorylate JNK linking NF-kB and AKT signaling to non-canonical Wnt4 pathway (C, D). Key molecules WNT4, FZD6, SFRP, TCF3/4, TLE2/4, RAC1, JNK, JUN, IKKα/β, AKT, p65, CD44, and cMYC are in bold. Other molecules in gray are either not relevant in thymoma and thymic carcinoma or still unknown in these tumors. The figure was created using BioRender.com software.

Text mining of the figure suggests these Homo sapiens genes: LRP6, LRP5, APC, TCF3, TCF4, CTNNB1, CELSR1, TLE2, TLE4, RHO, PRICKLE1, ATF2, RAC1, JUN, CD44, MTOR
Text mining of the figure suggests these Mus musculus genes: Lrp6, Lrp5, Apc, Tcf3, Tcf4, Ctnnb1, pcp, Celsr1, Tle2, Tle4, Rho, Atf2, Wnt4, Rac1, Jun, Axin2, Cd44, Mtor
